7-cyano-7-deazaguanine biosynthesis in Salmonella typhi

Class: Purine metabolism

Member: 7-cyano-7-deazaguanine synthase, gene queC (STY0497), UniProt Q8XEU3, EC 6.3.4.20
  7-carboxy-7-carbaguanine + NH4(+) + 2 ATP => 7-cyano-7-carbaguanine + 2 AMP + 2 diphosphate + 2 H(+) [RHEA:27982]
  7-carboxy-7-carbaguanine + ATP + H(+) => 7-carboxyadenylyl-7-carbaguanine + diphosphate [RHEA:85175]
  7-carboxyadenylyl-7-carbaguanine + NH4(+) => 7-amido-7-carbaguanine + AMP + 2 H(+) [RHEA:85179]
  7-amido-7-carbaguanine + ATP => 7-iminomethyladenylyl-7-carbaguanine + diphosphate [RHEA:85183]
  7-iminomethyladenylyl-7-carbaguanine => 7-cyano-7-carbaguanine + AMP + H(+) [RHEA:85187]
  Cofactors: Zn(2+)
  Evidence for the pathway: by sequence model
